RHEA:70983: glycine(out) + n H(+)(in) = glycine(in) + n H(+)(out)

Left side:
- glycine [glycine zwitterion] (outside): CHEBI:57305; formula C2H5NO2, charge 0; SMILES [NH3+]CC(=O)[O-]
- n x H(+) [hydron] (inside): CHEBI:15378; formula H, charge 1; SMILES [H+]
Right side:
- glycine [glycine zwitterion] (inside): CHEBI:57305; formula C2H5NO2, charge 0; SMILES [NH3+]CC(=O)[O-]
- n x H(+) [hydron] (outside): CHEBI:15378; formula H, charge 1; SMILES [H+]
Reaction SMILES (left to right): [NH3+]CC(=O)[O-].[H+].[H+].[H+].[H+].[H+]>>[NH3+]CC(=O)[O-].[H+].[H+].[H+].[H+].[H+]
Status: approved, transport across a membrane, chemically balanced.
Comment: The stoichiometry of proton exchange for neurotransmitter uptake remains unknown.

Enzymes curated in Swiss-Prot (6 proteins, 6 organisms):
- Mus musculus (Mouse): Slc32a1, Vesicular inhibitory amino acid transporter (O35633; experimental; PMID:16701208, PMID:26912364, PMID:9395291)
- Homo sapiens (Human): SLC32A1, Vesicular inhibitory amino acid transporter (Q9H598; by similarity)
- Macaca fascicularis (Crab-eating macaque) (Cynomolgus monkey): SLC32A1, Vesicular inhibitory amino acid transporter (Q95KE2; by similarity)
- Rattus norvegicus (Rat): Slc32a1, Vesicular inhibitory amino acid transporter (O35458; by similarity)
- Xenopus laevis (African clawed frog): slc32a1, Vesicular inhibitory amino acid transporter (Q6PF45; by similarity)
- Xenopus tropicalis (Western clawed frog) (Silurana tropicalis): slc32a1, Vesicular inhibitory amino acid transporter (Q6DIV6; by similarity)

Literature: PMID:26912364, PMID:16701208
